Diseases of carbohydrate metabolism

Organism: Homo sapiens
Source: Reactome R-HSA-5663084

Parent pathway: Diseases of metabolism
Child pathways:
- Glycogen storage diseases
- Intestinal saccharidase deficiencies
- Pentose phosphate pathway disease
- Hereditary fructose intolerance
- Essential fructosuria
- Essential pentosuria
- Mucopolysaccharidoses

The processes by which dietary carbohydrate is digested to monosaccharides and these are taken up from the gut lumen into cells where they are oxidized to yield energy or consumed in biosynthetic processes are a central part of human metabolism and defects in them can lead to serious disease. Defects annotated here affect saccharide digestion in the gut lumen, fructose metabolism, and the pentose phosphate pathway. In addition, the defect in glucuronate catabolism that leads to essential pentosuria, a benign phenotype that is one of Garrod's original four inborn errors of metabolism, is annotated.

Genes (sub-pathways included) (34): ALDOB, ARSB, DCXR, EPM2A, G6PC1, G6PC3, GAA, GALNS, GBE1, GLB1, GNS, GUSB, GYG1, GYG2, GYS1, GYS2, HGSNAT, HYAL1, IDS, IDUA, KHK, LCT, NAGLU, NHLRC1, PPP1R3C, RPIA, RPS27A, SGSH, SI, SLC37A4, TALDO1, UBA52, UBB, UBC